Reaction: ORF3 protein + Methyltransferase <-> ORF3 protein-Methyltransferase complex (SABIO-RK)

Hepatitis E virus: Methyltransferases (EC 2.1.1), ORF1 (Q81862), ORF3 (Q81870). Source: The Hepatitis E virus intraviral interactome (PMID 26463011).
  - ORF3 protein + Methyltransferase => ORF3 protein-Methyltransferase complex